Candidate Homo sapiens genes, from OCR of the figure and alias matching: ELN, PLOD1, BGN, GALT, CHST14, VCL, THBS2, FLNA, THSD4, MPP2, ADAMTS2, TH, ABCC6, MYLK, SELENOT, SLC2A10, LUM, SPARC, LOX, ADAMTSL2, ADAMTS6, TGFB2, ZBTB20, ZFHX3, TGFBR2, ZNF469, MED12, LMNA, ADAMTS10, ACTN2, NOTCH1
Candidate Mus musculus genes, from OCR of the figure and alias matching: Eln, Plod1, Bgn, Galt, Chst14, Vcl, Thbs2, Flna, Thsd4, Mpp2, Adamts2, Th, Abcc6, pr, Mylk, Selenot, Slc2a10, Lum, Sparc, Lox, Adamtsl2, Adamts6, Tgfb2, Zbtb20, Zfhx3, Tgfbr2, Med12, Lmna, Adamts10, Actn2, Notch1

Caption: Central illustration: Integrated molecular pathways underlying thoracic aortic aneurysm and dissection. Summary: This illustration maps the major functional pathways implicated in TAAD across the structural layers of the aortic wall, including the tunica intima, media, and adventitia, as well as relevant cell types such as vascular smooth muscle cells, fibroblasts, and endothelial cells. Genes are grouped into mechanistic categories, including TGF-β signaling, extracellular matrix synthesis and crosslinking, cytoskeletal and contractile regulation, cell–cell and cell–matrix adhesion, nuclear transcription and chromatin remodeling, metabolic/redox control, and ion transport. Arrows and symbols denote molecular interactions such as phosphorylation, transport, cleavage, and stress response [99] For complete gene names and classifications by pathway, refer to Figure 3
Paper: The Expanding Genetic Architecture of Arteriopathies: From Canonical TAAD Genes to Emerging Connective Tissue and Signaling Pathways. Luke Dreher, et al. Med Sci (Basel). 2025 Sep;13(3). PMC12452550, F2
Pathway figure: Central illustration: Integrated molecular pathways underlying thoracic aortic aneurysm and dissection
